RCSD1 (Homo sapiens): relations recorded in PhosphoSitePlus

RCSD1 has its phosphorylation controlled by MAPKAPK2 [PMID 15850461, 19367720, 19651622, 19690332, 20058876, 20166139 and 13 more].